HNRNPF (heterogeneous nuclear ribonucleoprotein F)
Signalling relations curated in SPIKE. Organism: Homo sapiens.

- Member of: capped, methylated pre-mRNP:CBC complex (complex); Spliceosomal E Complex (complex); Spliceosomal active C complex with lariat containi (complex)
- Upstream: ATM regulates (effect not stated) HNRNPF by phosphorylation [Matsuoka 2007, PMID 17525332]
- Upstream: MYC activates (+) HNRNPF by transcription regulation. MYC putative target genes [Zeller 2006, PMID 17093053]
- Interacts with: HNRNPM (IP) [PMID 16713569]; NCBP1 (IP) [PMID 16713569]; NFKB1 (IP) [PMID 14743216]; PAH (IP) [PMID 16713569]; TOB1 [PMID 18377426]; EGFR (Y2H) [PMID 17145710]; POLR2A (IP) [PMID 16713569]; NCBP2 (IP) [PMID 16713569]; YWHAZ [PMID 15161933]; KHSRP (IP) [PMID 16713569]; GRB2 (Y2H) [PMID 17145710]; RBFOX1 (Y2H) [PMID 16713569]; NDRG1 (Y2H) [PMID 17145710, 17220478]